Organism: Nitrobacter hamburgensis (strain DSM 10229 / NCIMB 13809 / X14)

Sub-pathway: N-acetyl-alpha-D-glucosamine 1-phosphate from alpha-D-glucosamine 6-phosphate (route II)
Step 2 of 2: Bifunctional protein GlmU, gene glmU (Nham_1784), UniProt Q1QME9, EC 2.7.7.23, 2.3.1.157
  alpha-D-glucosamine 1-phosphate + acetyl-CoA = N-acetyl-alpha-D-glucosamine 1-phosphate + CoA + H(+) [RHEA:13725]
  N-acetyl-alpha-D-glucosamine 1-phosphate + UTP + H(+) = UDP-N-acetyl-alpha-D-glucosamine + diphosphate [RHEA:13509]
  Cofactors: Mg(2+)
  Location: Cytoplasm
  Evidence for the pathway: by sequence model

Sub-pathway: UDP-N-acetyl-alpha-D-glucosamine from N-acetyl-alpha-D-glucosamine 1-phosphate
Step 1 of 1: Bifunctional protein GlmU, gene glmU (Nham_1784), UniProt Q1QME9, EC 2.7.7.23, 2.3.1.157
  alpha-D-glucosamine 1-phosphate + acetyl-CoA = N-acetyl-alpha-D-glucosamine 1-phosphate + CoA + H(+) [RHEA:13725]
  N-acetyl-alpha-D-glucosamine 1-phosphate + UTP + H(+) = UDP-N-acetyl-alpha-D-glucosamine + diphosphate [RHEA:13509]
  Cofactors: Mg(2+)
  Location: Cytoplasm
  Evidence for the pathway: by sequence model

Pathway: UDP-N-acetyl-alpha-D-glucosamine biosynthesis (nucleotide-sugar biosynthesis) in Nitrobacter hamburgensis (strain DSM 10229 / NCIMB 13809 / X14).
